(17Z,20Z,23Z,26Z,29Z)-dotriacontapentaenoyl-CoA (cpd40404) in ModelSEED biochemistry

formula C53H84N7O17P3S, charge -4; SMILES CC/C=C\C/C=C\C/C=C\C/C=C\C/C=C\CCCCCCCCCCCCCCCC(=O)SCCNC(=O)CCNC(=O)[C@H](O)C(C)(C)COP(=O)([O-])OP(=O)([O-])OC[C@H]1O[C@@H](n2cnc3c(N)ncnc32)[C@H](O)[C@@H]1OP(=O)([O-])[O-]; InChIKey UOHRTBRFHCUNEG-VDFNWWPHSA-J

Synonyms: (17Z,20Z,23Z,26Z,29Z)-dotriacontapentanoyl-coenzyme A(4-); 17cis,20cis,23cis,26cis,29cis-dotriacontapentanoyl-CoA(4-); 3'-phosphonatoadenosine 5'-{3-[(3R)-4-({3-[(2-{[(17Z,20Z,23Z,26Z,29Z)-dotriaconta-17,20,23,26,29-pentaenoyl]sulfanyl}ethyl)amino]-3-oxopropyl}amino)-3-hydroxy-2,2-dimethyl-4-oxobutyl] diphosphate}; C32:5(omega-3)-CoA(4-)

ChEBI 74259

Formed in:
- NADPH + H+ + (2E,17Z,20Z,23Z,26Z,29Z)-dotriacontahexaenoyl-CoA => NADP + (17Z,20Z,23Z,26Z,29Z)-dotriacontapentaenoyl-CoA (rxn51002)
Consumed in:
- H+ + Malonyl-CoA + (17Z,20Z,23Z,26Z,29Z)-dotriacontapentaenoyl-CoA <=> CoA + CO2 + 3-oxo-(19Z,22Z,25Z,28Z,31Z)-tetratriacontapentaenoyl-CoA (rxn50556)